Pathway figure: Network Pharmacology-Based Investigation and Experimental Exploration of the Antiapoptotic Mechanism of Colchicine on Myocardial Ischemia Reperfusion Injury
Paper: Network Pharmacology-Based Investigation and Experimental Exploration of the Antiapoptotic Mechanism of Colchicine on Myocardial Ischemia Reperfusion Injury. Yuanjun Tang, et al. Front Pharmacol. 2021;12:804030. PMC8716846, F6
Automatic matches of the figure's words to Homo sapiens gene names (unchecked): BCR, CD19, SYK, GRB2, PTEN, PDK1, CD37, TSC2, BAD, RHEB, MDM2, GAL, BRCA1, MYC, RBL2, MEI1, MYB

Caption: Screening of PI3K/AKT signaling pathway in apoptosis. The red marked nodes represent overlapping targets of colchicine and MIRI.
